# Camellia nitidissima triterpenoid biosynthesis 1653525001 (PW126957)

Organism: Camellia nitidissima
Category: Metabolic

## Description
Camellia nitidissima is common traditional ethnic medicine in Guangxi, which takes effect by clearing away heat and toxic materials and diuretic detumescence.

## Compounds and other labels in the diagram
[Oxidized NADPH---hemoprotein reductase]; [Reduced NADPH---hemoprotein reductase]; Farnesyl pyrophosphate; Hydrogen Ion; Magnesium; Presqualene diphosphate; Water

## References
PMID 28936220